Complex: Heterotrimeric G protein complex (GNAS-L, GNB2, GNG4)
Species: Homo sapiens
Database: CORUM
Description: GNAS is alternatively spliced, the variant in this complex is GNAS-L.
Synonyms: GNAS-L-GNB2-GNG4 complex; G protein alpha-beta-gamma trimer; G-protein alpha(s)-L-beta2-gamma4 complex
Functions: heterotrimeric G-protein complex; signal transduction; regulation of G protein-coupled receptor signaling pathway
Cell line: Sf9 cells
Purification: coimmunoprecipitation
Reference: PMID 25733868

Subunits (3):
- GNG4 (G protein subunit gamma 4): Guanine nucleotide-binding protein G(I)/G(S)/G(O) subunit gamma-4
- GNAS (GNAS complex locus): Guanine nucleotide-binding protein G(s) subunit alpha isoforms short
- GNB2 (G protein subunit beta 2): Guanine nucleotide-binding protein G(I)/G(S)/G(T) subunit beta-2
